UMP biosynthesis via de novo pathway in Aeropyrum pernix (strain ATCC 700893 / DSM 11879 / JCM 9820 / NBRC 100138 / K1)

Class: Pyrimidine metabolism

Member: Putative dihydroorotate dehydrogenase A (fumarate), gene pyrD (APE_0260.1), UniProt Q9YFI6, EC 1.3.98.1
  (S)-dihydroorotate + fumarate = orotate + succinate [RHEA:30059]
  Cofactors: FMN
  Location: Cytoplasm
  Function: Catalyzes the conversion of dihydroorotate to orotate with fumarate as the electron acceptor.

Sub-pathway: (S)-dihydroorotate from bicarbonate
Step 2 of 3: Aspartate carbamoyltransferase catalytic subunit, gene pyrB (APE_1663.1), UniProt Q9YBD4, EC 2.1.3.2
  carbamoyl phosphate + L-aspartate = N-carbamoyl-L-aspartate + phosphate + H(+) [RHEA:20013]
  Function: Catalyzes the condensation of carbamoyl phosphate and aspartate to form carbamoyl aspartate and inorganic phosphate, the committed step in the de novo pyrimidine nucleotide biosynthesis pathway.
  Evidence for the pathway: by sequence model
Step 3 of 3: Dihydroorotase, gene pyrC (APE_0261.1), UniProt Q9YFI5, EC 3.5.2.3
  (S)-dihydroorotate + H2O = N-carbamoyl-L-aspartate + H(+) [RHEA:24296]
  Cofactors: Zn(2+)
  Evidence for the pathway: by sequence model

Sub-pathway: UMP from orotate
Step 1 of 2: Orotate phosphoribosyltransferase, gene pyrE (APE_2349.1), UniProt Q9Y9D8, EC 2.4.2.10
  orotidine 5'-phosphate + diphosphate = orotate + 5-phospho-alpha-D-ribose 1-diphosphate [RHEA:10380]
  Cofactors: Mg(2+)
  Evidence for the pathway: by sequence model
Step 2 of 2: Orotidine 5'-phosphate decarboxylase, gene pyrF (APE_2348), UniProt Q9Y9D9, EC 4.1.1.23
  orotidine 5'-phosphate + H(+) = UMP + CO2 [RHEA:11596]
  Function: Catalyzes the decarboxylation of orotidine 5'-monophosphate (OMP) to uridine 5'-monophosphate (UMP).
  Evidence for the pathway: by sequence model
